Relations of Homo sapiens MAML3 in Comparative Toxicogenomics Database, through Pathway Commons

MAML3 is affected by 17beta-hydroxy-5alpha-androstan-3-one [PMID 29581250]; 4,4'-sulfonyldiphenol [PMID 31601247]; N(alpha)-methyl-L-tryptophan [PMID 31054353]; acrylamide [PMID 32763439]; aflatoxin B1 [PMID 30157460]; aristolochic acid A [PMID 33212167]; avobenzone [PMID 31016361]; benzo[a]pyrene [PMID 30157460, 32234424]; benzo[a]pyrene diol epoxide I [PMID 20382639]; benzo[e]pyrene [PMID 30157460]; bisphenol A [PMID 31601247]; bisphenol F [PMID 31601247]; cisplatin [PMID 27392435]; crocidolite asbestos [PMID 17331233]; disodium selenite [PMID 18175754]; doxorubicin [PMID 29803840]; enzalutamide [PMID 30940724]; ethyl methanesulfonate [PMID 23649840]; formaldehyde [PMID 23649840]; fulvestrant [PMID 31601247]; iron dichloride [PMID 35984750]; lead(0) [PMID 31636367]; methapyrilene [PMID 30157460]; methyl methanesulfonate [PMID 23649840]; methylmercury chloride [PMID 28001369].
MAML3 is affected by mifepristone [PMID 17584828]; nickel atom [PMID 24768652, 25583101]; paracetamol [PMID 29067470]; sodium arsenite [PMID 28589171]; titanium dioxide [PMID 34973136]; trichostatin A [PMID 24935251]; valproic acid [PMID 24935251, 25979313].